Acotiamide
KEGG compound C14127
Also called: MZ-338

Properties
  Formula: C21H30N4O5S
  Exact mass: 450.1937
  Mol weight: 450.55

Cross-references
  CAS: 185106-16-5
  PubChem: 7846941
  ChEBI: 34523
  NIKKAJI: J1.360.929B
